Minocycline
organism not stated, Comparative Toxicogenomics Database, MeSH D008911

Minocycline results in increased phosphorylation of protein:
- GSK3B (PMID 15569265)

Minocycline results in increased expression of:
- IL10 (PMID 19098854)

Minocycline results in decreased activity of protein:
- NOS2 (PMID 19098854)

Interactions in context:
- Minocycline inhibits the reaction [Tetradecanoylphorbol Acetate results in increased expression of IFNG mRNA] (PMID 24603311)
- Minocycline inhibits the reaction [Tetradecanoylphorbol Acetate results in increased expression of IL2 mRNA] (PMID 24603311)

Effects on cell and tissue processes:
- Minocycline inhibits the reaction [[Hydrogen Peroxide co-treated with TGFB2 protein] results in increased apoptotic DNA fragmentation], in Cornea, Endothelial Cells, Cell Line (PMID 20606027)
- Minocycline inhibits the reaction [[Hydrogen Peroxide co-treated with TGFB2 protein] results in increased apoptotic process], in Cornea, Endothelial Cells, Cell Line (PMID 20606027)
- Minocycline results in decreased apoptotic process, in Nervous System (PMID 15964487)
- Minocycline results in decreased apoptotic process (PMID 16846501)
- Minocycline inhibits the reaction [[TNF protein co-treated with Cycloheximide] results in increased cell death], in Neostriatum, Neurons, Cell Line (PMID 12930891)
- Minocycline results in decreased cell death (PMID 19098854)
- Minocycline results in decreased response to oxidative stress (PMID 15862784)
